# Nuclear distribution protein PAC1 (PAC1, YOR269W, UniProt P39946); also called Lissencephaly-1 homolog, nudF homolog, LIS-1

Organism: Saccharomyces cerevisiae S288C
General function: positive regulation of microtubule plus-end binding
Specific function: Positively regulates the activity of the minus-end directed microtubule motor protein dynein. Plays a central role in positioning the mitotic spindle at the bud neck during cell division. Targets cytoplasmic dynein to microtubule plus ends, thereby promoting dynein-mediated microtubule sliding along the bud cortex and consequently the movement of the mitotic spindle to the bud neck. Following plus end binding, dynein may be offloaded to the cortex by NUM1. Required for viability in the absence of the kinesin-related microtubule-dependent motor protein CIN8.

## Reactions
Cytidine monophosphate + 2-O-acetyl-1-O-hexadecyl-sn-glycero-3-phosphocholine => Acetic acid + hydron + Lyso-PAF C-16

## Pathways
Ether lipid metabolism (PW002492); Ether lipid metabolism (ec00565)

## Metabolites
Acetic acid; Cytidine monophosphate; hydron; 2-O-acetyl-1-O-hexadecyl-sn-glycero-3-phosphocholine; Lyso-PAF C-16

## Gene Ontology
Function: nucleus; cell division; identical protein binding; mitotic nuclear division; cytoplasmic microtubule; microtubule associated complex; spindle pole; microtubule plus-end binding; establishment of mitotic spindle orientation; nuclear migration along microtubule; positive regulation of ATP-dependent microtubule motor activity, plus-end-directed; positive regulation of microtubule plus-end binding